Pathway figure: Triggering receptor expressed on myeloid cells signaling pathway
Paper: Role of triggering receptor expressed on myeloid cells 1/2 in secondary injury after cerebral hemorrhage. Fan Yi, et al. World J Clin Cases. 2025 Mar 26;13(9). PMC11670023, F1
Possible Homo sapiens genes, matched automatically to the figure's text: TREM1, TREM2, MYD88, SYK, ZAP70, IRAK4, GRB2, IRAK1, TRAF6, CARD9, TAB1, PGLYRP1, HMGB1, CD177, MMP9, NLRP3

Caption: Triggering receptor expressed on myeloid cells signaling pathway. TLR: Toll-like receptor; TREM: Triggering receptor expressed on myeloid cells; sTREM-1: Soluble triggering receptor expressed on myeloid cells; Ig: Immunoglobulin; TM: Transmembrane; DAP12: DNAx-activating protein 12 kDa; MYD88: Myeloid differentiation factor 88; SYK: Spleen tyrosine kinase; ZAP70: Zeta chain-associated protein kinase 70; IRAK1: Interleukin 1 receptor associated kinase 1; TRAF: Tumor necrosis factor receptor-associated factor; TAK1: Transforming growth factor-beta-activated kinase 1; TAB: Transforming growth factor-beta-activated kinase 1-associated binding protein; ERK: Extracellular signal-regulated kinase; RIP2: Receptor-interacting protein 2; CARD9: Caspase recruitment domain family member 9; GRB2: Growth factor receptor bound protein 2; SOS: Son of sevenless; PI3K: Phosphoinositide 3-kinases; AKT: Protein kinase B; PLC: Phosphatidylinositol-specific phospholipase C; IKK: I-κB kinase; NF-κB: Nuclear factor κB; CREB: Cyclic adenosine monophosphate reactive element binding protein; HMGB1: High mobility group protein 1; PGLYRP1: Peptidoglycan recognition protein 1; HSP70: Heat shock 70 kDa protein; eCIRP: Extracellular cold-inducible RNA-binding protein; TLR4: Toll-like receptor 4; ROS: Reactive oxygen species; PKC: Protein kinase C; NLRP3: NLR family pyrin domain containing 3; MAPK: Mitogen-activated protein kinase; MMP9: Matrix metallopeptidase 9; ZO-1: Zonula occludens-1; BBB: Blood-brain barrier
